L-idonate 5-dehydrogenase
EC 1.1.1.264
Class: Oxidoreductases > Acting on the CH-OH group of donors > With NAD+ or NADP+ as acceptor
Systematic name: L-idonate:NAD(P)+ oxidoreductase

[Reaction]
- L-idonate + NAD(P)+ = 5-dehydro-D-gluconate + NAD(P)H + H+

[Reactions in KEGG]
- L-Idonate + NAD+ <=> 5-Dehydro-D-gluconate + NADH + H+ (R05683)
- L-Idonate + NADP+ <=> 5-Dehydro-D-gluconate + NADPH + H+ (R05684)

[Substrates]
- L-idonate; NAD+; NADP+

[Products]
- 5-dehydro-D-gluconate; NADH; NADPH; H+

[Comment]
- The enzyme from the bacterium Escherichia coli is specific for 5-dehydro-D-gluconate. cf. EC 1.1.1.366, L-idonate 5-dehydrogenase (NAD+).

[Orthologs]
- L-idonate 5-dehydrogenase (idnD, K00098): E. coli idnD

[History]
- EC 1.1.1.264 created 2000, modified 2013

[References]
- Bausch C et al. Sequence analysis of the GntII (subsidiary) system for gluconate metabolism reveals a novel pathway for L-idonic acid catabolism in Escherichia coli. J Bacteriol 180:3704-10 (1998) PMID:9658018
